Organism: Mus musculus
Source: PhosphoSitePlus regulatory sites

Modified sites with a known effect (2):
- Y4 phosphorylation: ____MVDyHAANQAY | process: cytoskeletal reorganization | note: decreased binding to actin filaments has been observed after phosphorylation of this site | PMID 33532643
- Y32 phosphorylation: GGGSMGDyMAQEDDW | process: cytoskeletal reorganization | note: decreased binding to actin filaments has been observed after phosphorylation of this site | PMID 33532643

Protein: Actn4 (actinin alpha 4)
Protein type: Cytoskeletal; Motility/polarity/chemotaxis
UniProt: P57780
